iECP_1309: Pentose Phosphate Pathway
Organism: Escherichia coli 536
12 reactions and 13 genes.

1. Glucose 6-phosphate dehydrogenase, EC 1.1.1.363, 1.1.1.49
   D-Glucose 6-phosphate + Nicotinamide adenine dinucleotide phosphate <=> 6-phospho-D-glucono-1,5-lactone + H+ + Nicotinamide adenine dinucleotide phosphate - reduced  (cytosol)
   Genes: ECP_1796

2. 6-phosphogluconolactonase, EC 3.1.1.31
   6-phospho-D-glucono-1,5-lactone + H2O => 6-Phospho-D-gluconate + H+  (cytosol)
   Genes: ECP_0779

3. 6-phosphogluconate dehydratase, EC 4.2.1.12
   6-Phospho-D-gluconate => 2-Dehydro-3-deoxy-D-gluconate 6-phosphate + H2O  (cytosol)
   Genes: ECP_1795

4. 2-dehydro-3-deoxy-phosphogluconate aldolase, EC 4.1.2.14, 4.1.2.55
   2-Dehydro-3-deoxy-D-gluconate 6-phosphate => Glyceraldehyde 3-phosphate + Pyruvate  (cytosol)
   Genes: ECP_1794

5. Transaldolase, EC 2.2.1.2
   Glyceraldehyde 3-phosphate + Sedoheptulose 7-phosphate <=> D-Erythrose 4-phosphate + D-Fructose 6-phosphate  (cytosol)
   Genes: ECP_2476 or ECP_0009

6. Sedoheptulose 1,7-bisphosphate D-glyceraldehyde-3-phosphate-lyase, EC 4.1.2.13
   Sedoheptulose 1,7-bisphosphate <=> Dihydroxyacetone phosphate + D-Erythrose 4-phosphate  (cytosol)
   Genes: ECP_2914

7. Transketolase, EC 2.2.1.1
   D-Erythrose 4-phosphate + D-Xylulose 5-phosphate <=> D-Fructose 6-phosphate + Glyceraldehyde 3-phosphate  (cytosol)
   Genes: ECP_2477

8. Transketolase, EC 2.2.1.1
   Alpha-D-Ribose 5-phosphate + D-Xylulose 5-phosphate <=> Glyceraldehyde 3-phosphate + Sedoheptulose 7-phosphate  (cytosol)
   Genes: ECP_2477

9. Phosphofructokinase (s7p), EC 2.7.1.11
   ATP + Sedoheptulose 7-phosphate => ADP + H+ + Sedoheptulose 1,7-bisphosphate  (cytosol)
   Genes: ECP_4125

10. Phosphogluconate dehydrogenase, EC 1.1.1.44, 1.1.1.351
   6-Phospho-D-gluconate + Nicotinamide adenine dinucleotide phosphate => CO2 + Nicotinamide adenine dinucleotide phosphate - reduced + D-Ribulose 5-phosphate  (cytosol)
   Genes: ECP_2072

11. Ribulose 5-phosphate 3-epimerase, EC 5.1.3.1
   D-Ribulose 5-phosphate <=> D-Xylulose 5-phosphate  (cytosol)
   Genes: ECP_3471

12. Ribose-5-phosphate isomerase, EC 5.3.1.6
   Alpha-D-Ribose 5-phosphate <=> D-Ribulose 5-phosphate  (cytosol)
   Genes: ECP_2906 or ECP_4333